MNXR135192: Octane,reduced-rubredoxin:oxygen 1-oxidoreductase

Reaction: octan-1-ol (MNXM2410) + Oxidized rubredoxin (MNXM739058) + H2O (WATER) = octane (MNXM5860) + O2 (MNXM735438) + Reduced rubredoxin (MNXM739110)
Not balanced or not checked.
Compounds:
- octan-1-ol (MNXM2410; chebi:16188), C8H18O, charge 0, SMILES CCCCCCCCO
- Oxidized rubredoxin (MNXM739058; seedM:cpd11681)
- H2O (WATER; mnx:WATER), H2O, charge 0, SMILES [H]O[H]
- octane (MNXM5860; chebi:17590), C8H18, charge 0, SMILES CCCCCCCC
- O2 (MNXM735438; chebi:15379), O2, charge 0, SMILES O=O
- Reduced rubredoxin (MNXM739110; seedM:cpd11651)
EC numbers: 1.14.15.3 (alkane 1-monooxygenase)

The same reaction in each source database:
- ModelSEED rxn06268 (Octane,reduced-rubredoxin:oxygen 1-oxidoreductase; R02879): O2 + Octane + Reduced rubredoxin = H2O + 1-Octanol + Oxidized rubredoxin
